# Respiratory chain complex I (incomplete NDUFAF1 assembly), mitochondrial

Organism: Homo sapiens
Source: CORUM
Cell line: HeLa cells; HEK293 cells
Purification: far western blotting; fluorescence technology
Reference: PMID 16218961

Complex I is the first multiprotein complex of the OXPHOS system and participates in the formation of a proton gradient across the inner mitochondrial membrane coupled to transfer of electrons from NADH to ubiquinone. NDUFAF1 is a crucial component in the early assembly/stability of complex I.

Subunits (2):
- MT-ND1 (mitochondrially encoded NADH dehydrogenase 1): NADH-ubiquinone oxidoreductase chain 1
- NDUFAF1 (NADH:ubiquinone oxidoreductase complex assembly factor 1): Complex I intermediate-associated protein 30, mitochondrial

Synonyms: NADH:ubiquinone oxidoreductase (EC 1.6.5.3) incomplete intermediate
Functions: mitochondrial inner membrane; oxidative phosphorylation; aerobic respiration; respiratory electron transport chain; protein-containing complex assembly; proton transmembrane transport
